histamine trifluoromethyl-toluidide
Rattus norvegicus, Comparative Toxicogenomics Database, MeSH C087869

Histamine trifluoromethyl-toluidide analog results in increased activity of protein:
- Hrh1 (PMID 16354729)

Interactions in context:
- [histamine trifluoromethyl-toluidide analog results in increased activity of HRH1 protein] which affects the transport of Potassium (PMID 16354729)
